Reaction catalysed:
- a medium-chain primary fatty alcohol + a fatty acyl-CoA = a medium-chain alcohol wax ester + CoA
Rhea reactions: a medium-chain primary fatty alcohol + a fatty acyl-CoA = a medium-chain alcohol wax ester + CoA (RHEA:85935)
Pathways recorded on its proteins:
- Lipid metabolism (1)

Swiss-Prot proteins (1 in 1 organisms):
- Petunia hybrida (Petunia): WS1 (A3QME3)

This is EC 2.3.1.332, medium-chain-alcohol O-fatty-acyltransferase.
Class: Transferases (EC 2.-.-.-) > Acyltransferases (EC 2.3.-.-) > Transferring groups other than amino-acyl groups (EC 2.3.1.-)
Comments:
- The enzyme transfers an acyl group from an acyl-CoA to a medium-chain fatty alcohol, forming a wax ester.
- Wax esters have diverse biological functions in bacteria, insects, mammals, and terrestrial plants.
- The enzyme from the plant Petunia x hybrida prefers medium chain alcohols and saturated very long-chain acyl-CoAs.
- The human enzyme AWAT1 prefers decan-1-ol (C10) and has lower activity with C16, C18, and C20 alcohols.
- cf. EC 2.3.1.75.
